Nostocyclopeptide A1 (cpd11364) in ModelSEED biochemistry

formula C37H56N8O9, charge 0, mass 756.0; SMILES CC[C@H](C)[C@@H]1NC(=O)[C@@H](CCC(N)=O)NC(=O)CNC(=O)[C@H](Cc2ccc(O)cc2)/N=C\[C@H](CC(C)C)NC(=O)[C@@H]2C[C@H](C)CN2C(=O)[C@H](CO)NC1=O; InChIKey TZHROWIOAVYSMP-YOTVQMMASA-N

KEGG C15723; MetaCyc CPD-10372

Formed in:
- H2O [inside] + ATP [inside] + Nostocyclopeptide A1 [outside] => ADP [inside] + Phosphate [inside] + H+ [inside] + Nostocyclopeptide A1 [inside] (rxn18595, EC 3.6.3.23)